Pathway figure: Targeting the Programmed Axon Degeneration Pathway as a Potential Therapeutic for Charcot-Marie-Tooth Disease
Paper: Targeting the Programmed Axon Degeneration Pathway as a Potential Therapeutic for Charcot-Marie-Tooth Disease. Kathryn R. Moss, et al. Brain Res. ;1727:146539-146539. PMC6939145, F1

Caption: Axon degeneration in CMT occurs either as a primary axon-intrinsic process (CMT2) or secondary to defects extrinsic to axons (CMT1). Although it is unclear if these processes lead to activation of the molecular pathway that mediates Wallerian degeneration in CMT, there is ample evidence that NMNAT and SARM1 play a key role in acquired neuropathies where the primary process is slow distal axonal degeneration. An early event in this pathway is NMNAT2 depletion, which may be carried out by activation of MAPK signaling. Depletion of NMNAT2 leads to activation of SARM1, which may also occur independently of NMNAT2 depletion. SARM1 activation leads to a reduction in NAD+ levels due to the NADase activity of SARM1 and may also lead to additional MAPK signaling. Depletion of NAD+ leads to the loss of ATP, an energetic failure and Calpain activation. Calpain-mediated proteolysis then facilitates the structural breakdown of the axon. Activated MAPK signaling also depletes SCG10, a microtubule binding protein whose loss may contribute to axon degeneration. Intervention at several points along this pathway may offer potential therapeutic options (highlighted in red).
